An enzyme

## Reaction
* ferrocytochrome c + Fe3+ = ferricytochrome c + Fe2+

## Reactions in KEGG
* Ferrocytochrome c + Fe3+ <=> Ferricytochrome c + Fe2+ (R05318)

## Substrates
* ferrocytochrome c; Fe3+

## Products
* ferricytochrome c; Fe2+

The enzyme described above: iron---cytochrome-c reductase
EC 1.16.2.1
Class: Oxidoreductases > Oxidizing metal ions > With a cytochrome as acceptor
Systematic name: ferrocytochrome-c:Fe3+ oxidoreductase
Also called: iron-cytochrome c reductase; mtrC (gene name); omcA (gene name); omcB (gene name)

## Comment
* The MtrC and OmcA proteins of the bacterium Shewanella oneidensis MR-1 are decaheme c-type cytochromes that reduce iron oxides extracellularly, passing the electrons to MtrA, another decaheme c-type cytochrome located in the periplasm.

## Orthologs
* iron---cytochrome-c reductase (omcA, K28379)
* iron---cytochrome-c reductase (mtrC, omcB, K28382)

## History
* EC 1.16.2.1 created 1972 as EC 1.9.99.1, transferred 2014 to EC 1.9.98.1, transferred 2024 to EC 1.16.2.1

## References
* Beliaev AS et al. MtrC, an outer membrane decahaem c cytochrome required for metal reduction in Shewanella putrefaciens MR-1. Mol Microbiol 39:722-30 (2001) PMID:11169112
* Myers CR and Myers JM. Cell surface exposure of the outer membrane cytochromes of Shewanella oneidensis MR-1. Lett Appl Microbiol 37:254-8 (2003) PMID:12904229
* Lower BH et al. Specific bonds between an iron oxide surface and outer membrane cytochromes MtrC and OmcA from Shewanella oneidensis MR-1. J Bacteriol 189:4944-52 (2007) PMID:17468239
* Hartshorne RS et al. Characterization of an electron conduit between bacteria and the extracellular environment. Proc Natl Acad Sci U S A 106:22169-74 (2009) PMID:20018742
* Mitchell AC et al. Role of outer membrane c-type cytochromes MtrC and OmcA in Shewanella oneidensis MR-1 cell production, accumulation, and detachment during respiration on hematite. Geobiology 10:355-70 (2012) PMID:22360295
* Jing X et al. Outer Membrane c-Type Cytochromes OmcA and MtrC Play Distinct Roles in Enhancing the Attachment of Shewanella oneidensis MR-1 Cells to Goethite. Appl Environ Microbiol 86:AEM.01941-20 (2020) PMID:32978123
